A KEGG ortholog group

[Functional classification]
- KEGG Orthology (KO) > Not Included in Pathway or Brite > Unclassified: signaling and cellular processes > Structural proteins

The ortholog described above: uncharacterized membrane protein ArfB
KEGG ortholog K16192
Symbol: arfB

[Genes in model organisms]
- Mycobacterium tuberculosis H37Rv: arfB

[References]
- Song H et al. Expression of the ompATb operon accelerates ammonia secretion and adaptation of Mycobacterium tuberculosis to acidic environments. Mol Microbiol 80:900-18 (2011) PMID:21410778
